Organism: Homo sapiens
Source: CollecTRI
Content: signed transcription factor to target gene interactions collected from curated and text-mined resources

Activated targets (27):
- FGFR2 (fibroblast growth factor receptor 2): ExTRI, NTNU curated; PMID 12944911
- MCM7 (minichromosome maintenance complex component 7): DoRothEA-A, GEREDB, TFactS; PMID 14990995, 17531812
- POLE3 (DNA polymerase epsilon 3, accessory subunit): TFactS; PMID 16403426
- CDT1 (chromatin licensing and DNA replication factor 1): DoRothEA-A, GEREDB, TFactS; PMID 14990995, 17531812
- CDCA4 (cell division cycle associated 4): DoRothEA-A, GEREDB, HTRI, TFactS; PMID 16984923
- CCNA2 (cyclin A2): DoRothEA-A, ExTRI, NTNU curated; PMID 15448153, 17121828, 17531812, 21311680
- HCFC1 (host cell factor C1): TRRUST; PMID 14532282
- CDC6 (cell division cycle 6): DoRothEA-A, HTRI, TFactS; PMID 11799067, 17531812, 17671431
- JUN (Jun proto-oncogene, AP-1 transcription factor subunit): TFactS; PMID 11799067
- SLC2A13 (solute carrier family 2 member 13): DoRothEA-A; PMID 22951020
- MAP3K5 (mitogen-activated protein kinase kinase kinase 5): DoRothEA-A, HTRI, TFactS, TRRUST; PMID 16512785
- POLD1 (DNA polymerase delta 1, catalytic subunit): DoRothEA-A, TFactS; PMID 11799067, 17531812
- CDCA7 (cell division cycle associated 7): DoRothEA-A, ExTRI, NTNU curated, TFactS; PMID 16580749, 17531812
- MAT2A (methionine adenosyltransferase 2A): ExTRI, NTNU curated, TFactS; PMID 17317269
- CDKN2C (cyclin dependent kinase inhibitor 2C): TFactS; PMID 12077144
- MCM8 (minichromosome maintenance 8 homologous recombination repair factor): DoRothEA-A, GEREDB; PMID 16325355, 17531812
- TK1 (thymidine kinase 1): DoRothEA-A, TFactS; PMID 11799067, 17531812
- E2F2 (E2F transcription factor 2): DoRothEA-A, GEREDB; PMID 15718499, 17531812, 21247883, 9149906
- GMNN (geminin DNA replication inhibitor): GEREDB, TFactS; PMID 14990995
- FBXO5 (F-box protein 5): DoRothEA-A, ExTRI, NTNU curated, TFactS; PMID 17531812, 18439978
- CCND1 (cyclin D1): ExTRI, NTNU curated, TFactS, TRRUST; PMID 10594784, 7929342, 9584162
- NPAT (nuclear protein, coactivator of histone transcription): TFactS; PMID 12665581
- ASF1B (anti-silencing function 1B histone chaperone): TFactS; PMID 17328667
- CDKN1B (cyclin dependent kinase inhibitor 1B): ExTRI, NTNU curated, TFactS; PMID 15713665, 21311680
- CDK1 (cyclin dependent kinase 1): DoRothEA-A, ExTRI, HTRI, NTNU curated, TFactS; PMID 11032828, 11799067, 15510213, 17121828, 17531812, 17671431
- DTL (denticleless E3 ubiquitin protein ligase adapter): ExTRI, NTNU curated; PMID 18213392
- MCM5 (minichromosome maintenance complex component 5): DoRothEA-A, TFactS; PMID 11799067, 17531812

Repressed targets (28):
- BIRC5 (baculoviral IAP repeat containing 5): DoRothEA-A, ExTRI, HTRI, NTNU curated, SIGNOR, TRRUST; PMID 17531812, 17671431, 18504435
- BRCA1 (BRCA1 DNA repair associated): DoRothEA-A, ExTRI, HTRI, NTNU curated, TFactS, TRRUST; PMID 17001309, 17106239, 17531812, 20133863, 20818429, 21701264, 23108140
- CCNB2 (cyclin B2): ExTRI, NTNU curated; PMID 12771133
- DHFR (dihydrofolate reductase): ExTRI, NTNU curated; PMID 11158299
- DIRAS3 (DIRAS family GTPase 3): DoRothEA-A, ExTRI, HTRI, NTNU curated, TFactS, TRRUST; PMID 16158053, 16638845, 16757345, 17230502
- E2F1 (E2F transcription factor 1): DoRothEA-A, ExTRI, HTRI, NTNU curated, TFactS; PMID 10208422, 14576826
- ESR1 (estrogen receptor 1): ExTRI, NTNU curated; PMID 12789259, 20946668
- FBN2 (fibrillin 2): TFactS; PMID 19142862
- FGFR1 (fibroblast growth factor receptor 1): ExTRI, NTNU curated; PMID 15580623, 15811856, 21655096
- KIFBP (kinesin family binding protein): ExTRI, NTNU curated, TRRUST; PMID 23593430
- MCL1 (MCL1 apoptosis regulator, BCL2 family member): ExTRI, NTNU curated; PMID 11896585
- MCM10 (minichromosome maintenance 10 replication initiation factor): TRRUST; PMID 15195143
- MYBL2 (MYB proto-oncogene like 2): DoRothEA-A, ExTRI, NTNU curated; PMID 17531812, 8806697
- MYC (MYC proto-oncogene, bHLH transcription factor): ExTRI, NTNU curated, TRRUST; PMID 11689553, 12757710, 17132729, 17699159, 24573694
- P4HA2 (prolyl 4-hydroxylase subunit alpha 2): DoRothEA-A; PMID 17531812, 22951020
- PLK1 (polo like kinase 1): DoRothEA-A, ExTRI, NTNU curated, TRRUST; PMID 15105433, 17531812, 17981789
- PLK4 (polo like kinase 4): DoRothEA-A, ExTRI, NTNU curated, TRRUST; PMID 17531812, 24071582
- PPARG (peroxisome proliferator activated receptor gamma): ExTRI, GEREDB, NTNU curated, SIGNOR, TFactS, TRRUST; PMID 12110166, 15711575, 15895078
- PPARGC1A (PPARG coactivator 1 alpha): ExTRI, NTNU curated; PMID 20713602
- RAD51 (RAD51 recombinase): DoRothEA-A, ExTRI, HTRI, NTNU curated, TRRUST; PMID 11799066, 17001309, 17531812, 20133863, 21701264
- RB1 (RB transcriptional corepressor 1): DoRothEA-A, ExTRI, NTNU curated, Pavlidis2021; PMID 16738312, 17531812
- RRM2 (ribonucleotide reductase regulatory subunit M2): TFactS; PMID 14688249
- TBX2 (T-box transcription factor 2): ExTRI, NTNU curated; PMID 22002537
- TERT (telomerase reverse transcriptase): ExTRI, NTNU curated; PMID 12368233
- TOPBP1 (DNA topoisomerase II binding protein 1): DoRothEA-A, TRRUST; PMID 15195143, 17531812
- TP73 (tumor protein p73): ExTRI, NTNU curated; PMID 12789260
- TTK (TTK protein kinase): DoRothEA-A, GEREDB, HTRI, TRRUST; PMID 11799066, 17981789
- XPC (XPC complex subunit, DNA damage recognition and repair factor): ExTRI, NTNU curated; PMID 19644500

Targets with no sign in the literature, counted as activated by default (114):
- ACTG1 (actin gamma 1): DoRothEA-A; PMID 17531812
- ADARB1 (adenosine deaminase RNA specific B1): DoRothEA-A; PMID 17531812
- AKR7A2 (aldo-keto reductase family 7 member A2): DoRothEA-A; PMID 21247883
- ALG5 (ALG5 dolichyl-phosphate beta-glucosyltransferase): HTRI; PMID 11799066
- ANAPC15 (anaphase promoting complex subunit 15): DoRothEA-A, HTRI; PMID 11799066, 17531812
- AR (androgen receptor): TRRUST; PMID 22508987
- AURKB (aurora kinase B): DoRothEA-A, TRRUST; PMID 15033491, 17531812
- BARD1 (BRCA1 associated RING domain 1): DoRothEA-A; PMID 17531812
- BORA (BORA aurora kinase A activator): DoRothEA-A, HTRI; PMID 15033491, 17531812
- BUB3 (BUB3 mitotic checkpoint protein): DoRothEA-A; PMID 17531812
- C5orf22 (chromosome 5 open reading frame 22): HTRI; PMID 11799066, 17531812
- CALM1 (calmodulin 1): DoRothEA-A; PMID 17531812
- CBX5 (chromobox 5): DoRothEA-A, HTRI; PMID 11799066, 17531812
- CCNB1 (cyclin B1): DoRothEA-A, ExTRI, NTNU curated, TRRUST; PMID 15855772, 17531812, 22508987
- CCNE1 (cyclin E1): ExTRI, NTNU curated; PMID 10756032
- CDC25A (cell division cycle 25A): ExTRI, NTNU curated, TFactS; PMID 11799067, 9858615
- CDC25C (cell division cycle 25C): DoRothEA-A, HTRI; PMID 11799066
- CDK2 (cyclin dependent kinase 2): DoRothEA-A, TRRUST; PMID 17531812, 22447046
- CDKN1A (cyclin dependent kinase inhibitor 1A): ExTRI, NTNU curated; PMID 11032828, 21311680
- CENPO (centromere protein O): DoRothEA-A, HTRI; PMID 11799066, 17531812
- CFAP20 (cilia and flagella associated protein 20): DoRothEA-A; PMID 17531812
- CHEK1 (checkpoint kinase 1): DoRothEA-A; PMID 17531812
- CKS2 (CDC28 protein kinase regulatory subunit 2): DoRothEA-A; PMID 17531812
- CUX1 (cut like homeobox 1): DoRothEA-A, TRRUST; PMID 17531812, 18347061
- CYP27B1 (cytochrome P450 family 27 subfamily B member 1): DoRothEA-A, HTRI; PMID 11799066
- DDX11 (DEAD/H-box helicase 11): DoRothEA-A, HTRI; PMID 11799066, 17531812
- DHPS (deoxyhypusine synthase): DoRothEA-A, HTRI; PMID 11799066
- DLEU1 (deleted in lymphocytic leukemia 1): DoRothEA-A, HTRI; PMID 11799066, 17531812
- DROSHA (drosha ribonuclease III): DoRothEA-A, HTRI; PMID 11799066
- DUOX2 (dual oxidase 2): HTRI; PMID 11799066
- E2F3 (E2F transcription factor 3): DoRothEA-A; PMID 17531812
- EFHC1 (EF-hand domain containing 1): HTRI; PMID 11799066
- EPAS1 (endothelial PAS domain protein 1): DoRothEA-A, HTRI; PMID 11799066, 17531812
- EXOSC9 (exosome component 9): DoRothEA-A; PMID 17531812
- FANCD2 (FA complementation group D2): HTRI; PMID 11799066, 17531812
- FDFT1 (farnesyl-diphosphate farnesyltransferase 1): DoRothEA-A; PMID 17531812
- FEN1 (flap structure-specific endonuclease 1): DoRothEA-A; PMID 17531812
- FOXD3 (forkhead box D3): HTRI; PMID 11799066
- FOXM1 (forkhead box M1): DoRothEA-A; PMID 17531812
- FSHR (follicle stimulating hormone receptor): ExTRI, NTNU curated; PMID 11883315
- GAS2L1 (growth arrest specific 2 like 1): HTRI; PMID 11799066
- GTF2H4 (general transcription factor IIH subunit 4): HTRI; PMID 11799066
- H2AC17 (H2A clustered histone 17): HTRI; PMID 11799066
- H2AC4 (H2A clustered histone 4): HTRI; PMID 11799066
- H2BC11 (H2B clustered histone 11): HTRI; PMID 11799066
- H3C12 (H3 clustered histone 12): HTRI; PMID 11799066
- H4C9 (H4 clustered histone 9): HTRI; PMID 11799066, 17531812
- HLTF (helicase like transcription factor): DoRothEA-A; PMID 17531812
- HMGB1 (high mobility group box 1): DoRothEA-A; PMID 17531812
- HMGN2 (high mobility group nucleosomal binding domain 2): DoRothEA-A; PMID 21247883
- ID3 (inhibitor of DNA binding 3): DoRothEA-A; PMID 17531812, 21247883
- INSIG1 (insulin induced gene 1): DoRothEA-A; PMID 17531812
- KHDRBS1 (KH RNA binding domain containing, signal transduction associated 1): DoRothEA-A; PMID 21247883
- KLHL21 (kelch like family member 21): DoRothEA-A; PMID 21247883
- LIN54 (lin-54 DREAM MuvB core complex component): TRRUST; PMID 19725879
- LTBP4 (latent transforming growth factor beta binding protein 4): ExTRI, NTNU curated, TRRUST; PMID 23741501
- MAD2L1 (mitotic arrest deficient 2 like 1): DoRothEA-A; PMID 17531812
- MAP3K7 (mitogen-activated protein kinase kinase kinase 7): DoRothEA-A; PMID 17531812
- MCM3 (minichromosome maintenance complex component 3): DoRothEA-A; PMID 17531812
- METTL3 (methyltransferase 3, N6-adenosine-methyltransferase complex catalytic subunit): DoRothEA-A; PMID 17531812
- MFAP1 (microfibril associated protein 1): DoRothEA-A, HTRI; PMID 11799066, 17531812
- MKI67 (marker of proliferation Ki-67): DoRothEA-A; PMID 17531812
- MLH1 (mutL homolog 1): DoRothEA-A; PMID 17531812
- MT1G (metallothionein 1G): HTRI; PMID 15735762
- MTHFD1 (methylenetetrahydrofolate dehydrogenase, cyclohydrolase and formyltetrahydrofolate synthetase 1): DoRothEA-A, HTRI; PMID 11799066, 17531812
- NAP1L4 (nucleosome assembly protein 1 like 4): DoRothEA-A; PMID 17531812
- NASP (nuclear autoantigenic sperm protein): DoRothEA-A, HTRI; PMID 11799066
- NDC80 (NDC80 kinetochore complex component): DoRothEA-A; PMID 17531812
- NEK2 (NIMA related kinase 2): DoRothEA-A; PMID 17531812
- NFE2L1 (NFE2 like bZIP transcription factor 1): DoRothEA-A; PMID 17531812
- NUSAP1 (nucleolar and spindle associated protein 1): DoRothEA-A, HTRI; PMID 11799066
- OIP5 (Opa interacting protein 5): HTRI; PMID 11799066, 17531812
- PARK7 (Parkinsonism associated deglycase): DoRothEA-A; PMID 21247883
- PCNA (proliferating cell nuclear antigen): DoRothEA-A, HTRI; PMID 17671431
- PCNT (pericentrin): DoRothEA-A; PMID 17531812
- PCSK1N (proprotein convertase subtilisin/kexin type 1 inhibitor): HTRI; PMID 11799066
- PEG10 (paternally expressed 10): TRRUST; PMID 18625225
- PGRMC1 (progesterone receptor membrane component 1): DoRothEA-A, HTRI; PMID 11799066
- POLA2 (DNA polymerase alpha 2, accessory subunit): DoRothEA-A; PMID 17531812
- POLE2 (DNA polymerase epsilon 2, accessory subunit): DoRothEA-A; PMID 17531812
- PRC1 (protein regulator of cytokinesis 1): DoRothEA-A; PMID 17531812
- PRPSAP1 (phosphoribosyl pyrophosphate synthetase associated protein 1): DoRothEA-A; PMID 17531812
- PRR11 (proline rich 11): DoRothEA-A, HTRI; PMID 11799066
- RBBP5 (RB binding protein 5, histone lysine methyltransferase complex subunit): DoRothEA-A, HTRI; PMID 11799066, 17531812
- RBL1 (RB transcriptional corepressor like 1): DoRothEA-A; PMID 17531812
- RECQL (RecQ like helicase): DoRothEA-A, HTRI; PMID 11799066
- RFC3 (replication factor C subunit 3): DoRothEA-A; PMID 17531812
- RFC4 (replication factor C subunit 4): DoRothEA-A; PMID 17531812
- RIPK2 (receptor interacting serine/threonine kinase 2): DoRothEA-A; PMID 17531812
- RPA3 (replication protein A3): DoRothEA-A, HTRI; PMID 11799066, 17531812
- RPS8 (ribosomal protein S8): DoRothEA-A; PMID 17531812
- RRM1 (ribonucleotide reductase catalytic subunit M1): DoRothEA-A, HTRI; PMID 17531812, 17671431
- SFPQ (splicing factor proline and glutamine rich): DoRothEA-A; PMID 21247883
- SKA2 (spindle and kinetochore associated complex subunit 2): HTRI; PMID 11799066
- SLC25A14 (solute carrier family 25 member 14): DoRothEA-A; PMID 17531812
- SLC35F6 (solute carrier family 35 member F6): DoRothEA-A; PMID 17531812
- SMARCA5 (SNF2 related chromatin remodeling ATPase 5): DoRothEA-A, HTRI; PMID 11799066
- SMC2 (structural maintenance of chromosomes 2): DoRothEA-A; PMID 17531812
- SMC4 (structural maintenance of chromosomes 4): DoRothEA-A; PMID 17531812
- SP1 (Sp1 transcription factor): DoRothEA-A; PMID 17531812
- STMN1 (stathmin 1): DoRothEA-A, ExTRI, NTNU curated; PMID 12446714, 17531812, 21247883
- SUZ12 (SUZ12 polycomb repressive complex 2 subunit): DoRothEA-A; PMID 17531812
- TMEM126B (transmembrane protein 126B): HTRI; PMID 11799066, 17531812
- TOP1 (DNA topoisomerase I): DoRothEA-A; PMID 17531812
- TRMT13 (tRNA methyltransferase 13): HTRI; PMID 11799066, 17531812
- TYMS (thymidylate synthetase): DoRothEA-A, HTRI; PMID 11799066
- UBE2C (ubiquitin conjugating enzyme E2 C): DoRothEA-A, HTRI; PMID 17671431
- UXT (ubiquitously expressed prefoldin like chaperone): DoRothEA-A, HTRI; PMID 11799066
- WDR76 (WD repeat domain 76): DoRothEA-A, HTRI; PMID 11799066, 17531812
- WEE1 (WEE1 G2 checkpoint kinase): DoRothEA-A; PMID 17531812
- XRCC2 (X-ray repair cross complementing 2): DoRothEA-A; PMID 17531812
- YBX3 (Y-box binding protein 3): DoRothEA-A, HTRI; PMID 11799066
- ZFP36L1 (ZFP36 like 1 zinc finger CCCH-type): DoRothEA-A; PMID 17531812
- ZNF350 (zinc finger protein 350): ExTRI, NTNU curated; PMID 20713352

Transcription factor: E2F4 (E2F transcription factor 4)
